Organism: Cutibacterium acnes (strain DSM 16379 / KPA171202) (Propionibacterium acnes)

Sub-pathway: D-glyceraldehyde 3-phosphate and glycerone phosphate from D-glucose
Step 2 of 4: Glucose-6-phosphate isomerase, gene pgi (PPA2131), UniProt Q6A5X5, EC 5.3.1.9
  alpha-D-glucose 6-phosphate = beta-D-fructose 6-phosphate [RHEA:11816]
  Location: Cytoplasm
  Evidence for the pathway: by sequence model

Sub-pathway: D-glyceraldehyde 3-phosphate from glycerone phosphate
Step 1 of 1: Triosephosphate isomerase, gene tpiA (PPA0818), UniProt Q6A9J2, EC 5.3.1.1
  D-glyceraldehyde 3-phosphate = dihydroxyacetone phosphate [RHEA:18585]
  Location: Cytoplasm
  Evidence for the pathway: by sequence model

Sub-pathway: pyruvate from D-glyceraldehyde 3-phosphate
Step 2 of 5: Phosphoglycerate kinase, gene pgk (PPA0817), UniProt Q6A9J3, EC 2.7.2.3
  (2R)-3-phosphoglycerate + ATP = (2R)-3-phospho-glyceroyl phosphate + ADP [RHEA:14801]
  Location: Cytoplasm
  Evidence for the pathway: by sequence model
Step 3 of 5: 2,3-bisphosphoglycerate-dependent phosphoglycerate mutase, gene gpmA (PPA0364), UniProt Q6AAU8, EC 5.4.2.11
  (2R)-2-phosphoglycerate = (2R)-3-phosphoglycerate [RHEA:15901]
  Function: Catalyzes the interconversion of 2-phosphoglycerate and 3-phosphoglycerate.
  Evidence for the pathway: by sequence model
Step 4 of 5: Enolase, gene eno (PPA0545), UniProt Q6AAB8, EC 4.2.1.11
  (2R)-2-phosphoglycerate = phosphoenolpyruvate + H2O [RHEA:10164]
  Cofactors: Mg(2+)
  Location: Cytoplasm. Secreted. Cell surface
  Evidence for the pathway: by sequence model

Pathway: glycolysis (carbohydrate degradation) in Cutibacterium acnes (strain DSM 16379 / KPA171202) (Propionibacterium acnes).
